Curated chemical-gene interactions, Comparative Toxicogenomics Database
Organism: Rattus norvegicus

Interactions in context:
- the compound inhibits the reaction [Lipopolysaccharides results in increased secretion of TNF protein] (PMID 21748807)

Effects on cell and tissue processes:
- the compound inhibits the reaction [[Lipopolysaccharides results in increased nitrite transport] which results in increased secretion of Nitrites], in Neuroglia, Cells, Cultured (PMID 21748807)

Compound: leucine methyl ester (MeSH C030365)
